Peptidoglycan biosynthesis in Rhodospirillum rubrum (strain ATCC 11170 / ATH 1.1.1 / DSM 467 / LMG 4362 / NCIMB 8255 / S1)

Class: Cell wall biogenesis

Member: D-alanine--D-alanine ligase, gene ddl (Rru_A0947), UniProt Q2RVU7, EC 6.3.2.4
  2 D-alanine + ATP = D-alanyl-D-alanine + ADP + phosphate + H(+) [RHEA:11224]
  Cofactors: Mg(2+), Mn(2+)
  Location: Cytoplasm
  Function: Cell wall formation.
  Evidence for the pathway: by sequence model
Member: Phospho-N-acetylmuramoyl-pentapeptide-transferase, gene mraY (Rru_A0953), UniProt Q2RVU1, EC 2.7.8.13
  UDP-N-acetyl-alpha-D-muramoyl-L-alanyl-gamma-D-glutamyl-meso-2,6-diaminopimeloyl-D-alanyl-D-alanine + di-trans,octa-cis-undecaprenyl phosphate = di-trans,octa-cis-undecaprenyl diphospho-N-acetyl-alpha-D-muramoyl-L-alanyl-D-glutamyl-meso-2,6-diaminopimeloyl-D-alanyl-D-alanine + UMP [RHEA:28386]
  Cofactors: Mg(2+)
  Location: Cell inner membrane; Multi-pass membrane protein
  Evidence for the pathway: by sequence model
Member: Biosynthetic peptidoglycan transglycosylase, gene mtgA (Rru_A0027), UniProt Q2RYG3, EC 2.4.99.28
  [GlcNAc-(1->4)-Mur2Ac(oyl-L-Ala-gamma-D-Glu-L-Lys-D-Ala-D-Ala)](n)-di-trans,octa-cis-undecaprenyl diphosphate + beta-D-GlcNAc-(1->4)-Mur2Ac(oyl-L-Ala-gamma-D-Glu-L-Lys-D-Ala-D-Ala)-di-trans,octa-cis-undecaprenyl diphosphate = [GlcNAc-(1->4)-Mur2Ac(oyl-L-Ala-gamma-D-Glu-L-Lys-D-Ala-D-Ala)](n+1)-di-trans,octa-cis-undecaprenyl diphosphate + di-trans,octa-cis-undecaprenyl diphosphate + H(+) [RHEA:23708]
  Location: Cell inner membrane; Single-pass membrane protein
  Function: Peptidoglycan polymerase that catalyzes glycan chain elongation from lipid-linked precursors.
  Evidence for the pathway: by sequence model
Member: UDP-N-acetylglucosamine 1-carboxyvinyltransferase, gene murA (Rru_A2931), UniProt Q2RQ67, EC 2.5.1.7
  phosphoenolpyruvate + UDP-N-acetyl-alpha-D-glucosamine = UDP-N-acetyl-3-O-(1-carboxyvinyl)-alpha-D-glucosamine + phosphate [RHEA:18681]
  Location: Cytoplasm
  Evidence for the pathway: by sequence model
Member: UDP-N-acetylenolpyruvoylglucosamine reductase, gene murB (Rru_A0948), UniProt Q2RVU6, EC 1.3.1.98
  UDP-N-acetyl-alpha-D-muramate + NADP(+) = UDP-N-acetyl-3-O-(1-carboxyvinyl)-alpha-D-glucosamine + NADPH + H(+) [RHEA:12248]
  Cofactors: FAD
  Location: Cytoplasm
  Evidence for the pathway: by sequence model
Member: UDP-N-acetylmuramate--L-alanine ligase, gene murC (Rru_A0949), UniProt Q2RVU5, EC 6.3.2.8
  UDP-N-acetyl-alpha-D-muramate + L-alanine + ATP = UDP-N-acetyl-alpha-D-muramoyl-L-alanine + ADP + phosphate + H(+) [RHEA:23372]
  Location: Cytoplasm
  Function: Cell wall formation.
  Evidence for the pathway: by sequence model
Member: UDP-N-acetylmuramoylalanine--D-glutamate ligase, gene murD (Rru_A0952), UniProt Q2RVU2, EC 6.3.2.9
  UDP-N-acetyl-alpha-D-muramoyl-L-alanine + D-glutamate + ATP = UDP-N-acetyl-alpha-D-muramoyl-L-alanyl-D-glutamate + ADP + phosphate + H(+) [RHEA:16429]
  Location: Cytoplasm
  Function: Cell wall formation. Catalyzes the addition of glutamate to the nucleotide precursor UDP-N-acetylmuramoyl-L-alanine (UMA).
  Evidence for the pathway: by sequence model
Member: UDP-N-acetylglucosamine--N-acetylmuramyl-(pentapeptide) pyrophosphoryl-undecaprenol N-acetylglucosamine transferase, gene murG (Rru_A0950), UniProt Q2RVU4, EC 2.4.1.227
  di-trans,octa-cis-undecaprenyl diphospho-N-acetyl-alpha-D-muramoyl-L-alanyl-D-glutamyl-meso-2,6-diaminopimeloyl-D-alanyl-D-alanine + UDP-N-acetyl-alpha-D-glucosamine = di-trans,octa-cis-undecaprenyl diphospho-[N-acetyl-alpha-D-glucosaminyl-(1->4)]-N-acetyl-alpha-D-muramoyl-L-alanyl-D-glutamyl-meso-2,6-diaminopimeloyl-D-alanyl-D-alanine + UDP + H(+) [RHEA:31227]
  Location: Cell inner membrane; Peripheral membrane protein; Cytoplasmic side
  Function: Cell wall formation. Catalyzes the transfer of a GlcNAc subunit on undecaprenyl-pyrophosphoryl-MurNAc-pentapeptide (lipid intermediate I) to form undecaprenyl-pyrophosphoryl-MurNAc-(pentapeptide)GlcNAc (lipid intermediate II).
  Evidence for the pathway: by sequence model
